Maternal factors required for oocyte developmental competence in mice
Maternal factors required for oocyte developmental competence in mice. Jun-Yu Ma, et al. Cell Cycle. 2013 Jun 15;12(12):1928-1938. PMC3735707, F6

Figure 6. The metabolic pathway associated with pyruvate and glucose. Ldhc, lactate dehydrogenase C; Gpat2, glycerol-3-phosphate acyltransferase 2, mitochondrial; Gpd2, glycerol phosphate dehydrogenase 2, mitochondrial; Pcx, pyruvate carboxylase; Pfk, phosphofructokinase; Pfkfb3, 6-phosphofructo-2-kinase/fructose-2,6-biphosphatase 3; G6pdx, glucose-6-phosphate dehydrogenase X-linked; Gyg, glycogenin. Upregulated genes in SN oocytes, red; downregulated genes in SN oocytes, green.

Text mining of the figure suggests these Homo sapiens genes: LDHC, GPAT2, GPD2, PFKFB3
